1,6-anhydro-N-acetylmuramate degradation in Synechococcus sp. (strain JA-2-3B'a(2-13)) (Cyanobacteria bacterium Yellowstone B-Prime)

Class: Amino-sugar metabolism

Member: Anhydro-N-acetylmuramic acid kinase, gene anmK (CYB_1990), UniProt Q2JK57, EC 2.7.1.170
  1,6-anhydro-N-acetyl-beta-muramate + ATP + H2O = N-acetyl-D-muramate 6-phosphate + ADP + H(+) [RHEA:24952]
  Function: Catalyzes the specific phosphorylation of 1,6-anhydro-N-acetylmuramic acid (anhMurNAc) with the simultaneous cleavage of the 1,6-anhydro ring, generating MurNAc-6-P. Is required for the utilization of anhMurNAc either imported from the medium or derived from its own cell wall murein, and thus plays a role in cell wall recycling.
  Evidence for the pathway: by sequence model
